L-ribulose-5-phosphate 4-epimerase AraD (L-ribulose-5-phosphate 4-epimerase, araD, UniProt P08203)

Organism: Escherichia coli K-12
Cofactors: Zinc (II) ion
EC: 5.1.3.4
Copies in the complex: 4

Function
Involved in metal ion binding. L-ribulose 5-phosphate = D-xylulose 5- phosphate.

Reactions it takes part in
L-ribulose 5 phosphate 4-epimerase  => L-ribulose-5-phosphate 4-epimerase AraD